Ortholog: transcription factor 1, hepatocyte nuclear factor 1-alpha
KEGG ortholog K08036
Symbol: TCF1, HNF1A

Pathways:
Maturity onset diabetes of the young (map04950)

Diseases:
Renal cell carcinoma (H00021)
Type 1 diabetes mellitus (H00408)
Maturity onset diabetes of the young (MODY) (H00410)
Familial hepatic adenomas (H02869)

Functional classification:
KEGG Orthology (KO) > Brite Hierarchies > Protein families: genetic information processing > Transcription factors
Transcription factors > Eukaryotic type > Helix-turn-helix > Homeo domain POU

Genes in model organisms:
Homo sapiens (human): HNF1A
Mus musculus (house mouse): Hnf1a
Rattus norvegicus (rat): Hnf1a
Danio rerio (zebrafish): hnf1a

References:
Lin HC et al. Expression of the AmphiTcf gene in amphioxus: insights into the evolution of the TCF/LEF gene family during vertebrate evolution. Dev Dyn 235:3396-403 (2006) doi:10.1002/dvdy.20971
